Organism: Haloquadratum walsbyi DSM 16790
Source: RegPrecise 3
Regulator type: Transcription factor
Regulation mode: repressor
Size: 3 genes in 2 operons
Method: comparative genomics reconstruction; positions are relative to the first gene's start codon

Regulated operons:
- tenA1-thiV. Site: GTATTAGTTAGTTGTAT at -61 (score 4.8). Genes: tenA1 (HQ2369A): Thiaminase II (EC 3.5.99.2); thiV (HQ2370A): Predicted thiamin transporter ThiV, SSS family.
- thi4. Site: ATAACACCAAGTAATAT at -15 (score 4.8). Genes: thi4 (HQ1276A): Thiazole biosynthetic enzyme Thi4.

Regulon: ThiR regulon
Biological process: Thiamine transport; Thiamine biosynthesis
Effector: Thiamine phosphate
Regulator family: [Other]
Regulator locus tag: HQ1277A
Regulog: ThiR - Halobacteriales
